furegrelate
organism not stated, Comparative Toxicogenomics Database, MeSH C039936

Furegrelate results in decreased activity of protein:
- TBXAS1 (PMID 17562850)
